Kinetic measurements of one enzymatic reaction
Papaver somniferum: (S)-N-methylcanadine 1-hydroxylase (EC 1.14.14.166), CYP82Y1 (I3PLR1). Source: CYP82Y1 is N-methylcanadine 1-hydroxylase, a key noscapine biosynthetic enzyme in opium poppy (PMID 24324259).
  - forward direction; tissue stem

Reaction: H+ + NADPH + O2 + (S)-N-Methylcanadine <-> H2O + NADP+ + (S)-1-Hydroxy-N-methylcanadine (SABIO-RK)